Relations of Homo sapiens KIF2C in PhosphoSitePlus, through Pathway Commons

KIF2C has its phosphorylation controlled by AURKB [PMID 14960279, 15064354, 19632184, 20860994, 21712546, 22067460 and 9 more]; CDK1 [PMID 20368358, 29230353]; PAK1 [PMID 14960279, 19632184, 22617229, 23055517, 23312004, 24719451 and 1 more]; PLK1 [PMID 18452278, 20068231, 21983960, 22067460, 22424773, 25159151 and 3 more].
KIF2C has its state changed by CDK1 [PMID 20368358, 21878504, 21987589, 29230353].